XBP1 (X-box binding protein 1)
Signalling relations curated in SPIKE. Organism: Homo sapiens.

- Upstream: ESR1 activates (+) XBP1 by transcription regulation [Wang 2004, PMID 14605097] [Watanabe 2002, PMID 12047351]
- Upstream: SPIB inhibits (-) XBP1 by transcription regulation [Schmidlin 2008, PMID 18552212]
- Upstream: ERN1 activates (+) XBP1 by indirect. IRE1 activation leads to endoribonucleolytic excision of an intron within X-box binding protein 1 (XBP1) messenger RNA. Uncleaved XBP1 inhibits gene transcription of a set of genes, whereas on its IRE1-mediated processing XBP1 acts as an activator of transcription of the same genes. [Malhi 2008, PMID 18471544]
- Interacts with: VIM [PMID 19941857]; PSMA5 [PMID 19941857]; PSMA7 [PMID 19941857]; PSMA6 [PMID 19941857]; FOS (IP) [PMID 16189514]; ATF6 (IP) [PMID 16189514]; XBP1 [PMID 12805554]; XBP1 [PMID 12805554]; CDK6 (IP) [PMID 16713569]